Text mining of the figure suggests these Homo sapiens genes: PRKAG2, PRKAB2, PRKAA2, PRKAB1, AKT3, PRKAA1, THRB, EGFR, AKT1, PRKAG3, THRA, STK11, PRKAG1, AKT2, ERBB2

Caption: The activation of AMPKα in human EAC cells inhibits mTOR and p70S6K, inducing G1 cell cycle arrest. Telmisartan may affect the cell cycle via the phosphorylation of EGFR and Akt/mTOR.
Paper: The angiotensin II type 1 receptor antagonist telmisartan inhibits cell proliferation and tumor growth of esophageal adenocarcinoma via the AMPKa/mTOR pathway in vitro and in vivo. Shintaro Fujihara, et al. Oncotarget. 2017 Jan 31;8(5):8536-8549. PMC5352420, F6
Pathway figure: Angiotensin II type 1 receptor antagonist telmisartan inhibits cell proliferation and tumor growth of esophageal adenocarcinoma via the AMPKa/mTOR pathway in vitro and in vivo
